Automatic matches of the figure's words to Homo sapiens gene names (unchecked): EGF, EGFR, ADAM17, STAT3, MTOR, ELF4

Caption: (Created with BioRender.com). A summary of the ROS-associated signaling pathways in both diseases. The COVID-19-specific pathways are marked in blue, the lung cancer-specific pathways are shown are marked in red, and the common pathways shared by both diseases are marked in purple. NRF2, HIF-1, and Nf-κB pathways play significant roles in both COVID-19 and lung cancer and probably bridges the mutual impact between them. HIF-1 and Nf-κB pathway, which are typical ROS-associated pathways, are activated in both diseases, which promote inflammation and tumor progression. The altered NRF2 pathway show opposite trends between the diseases, as it is downregulated in COVID-19, making the cells less resistant to oxidative stress, while upregulated in lung cancer, promoting the proliferation of cancer cell. NOX, NADPH oxidase; ACE2R, angiotensin-converting enzyme 2 receptor; EGF, epidermal growth factor; EGFR, epidermal growth factor receptor; Ang 1–7, angiotensin 1–7; AngII, angiotensin II; AT1R, angiotensinII type 1 receptor; TNFα, tumor necrosis factor α; IL-6, interleukin 6; STAT3, signal transducer and activator of transcription 3; ROS, reactive oxygen species; TRX, thioredoxin; HO-1, heme oxygenase-1; TRXR, TRX reductase; CBM signalosome, CARD11-BCL10-MALT1 CBM signalosome; IKK, IκB-kinase; PI3K, phosphatidyl inositol 3-kinase; Akt, protein kinase B; mTOR, mammalian target of rapamycin; 4E-BP1, eIF4E-binding protein; ELF4, E74 like ETS transcription factor 4; HRE, hypoxia-responsive element.
Paper: Comparison of COVID-19 and Lung Cancer via Reactive Oxygen Species Signaling. Zilan Zhu, et al. Front Oncol. 2021;11:708263. PMC8283805, F2
Pathway figure: Comparison of COVID-19 and Lung Cancer via Reactive Oxygen Species Signaling
